HNMT (Homo sapiens): relations recorded in Recon X
The pairs below are inferred automatically from reactions and complexes. Any citations are for those, not for the pair itself.

HNMT catalyses a step that follows the step catalysed by CYP27A1 [PMID 2403362, 7943261]; GAMT [PMID 2001229, 7943261]; HDC [PMID 1425659, 7943261, 8145732, 11566133, 14466899, 18154359 and 1 more]; MAT1A [PMID 1711890, 2339986, 7943261, 8145732, 9175157, 10514445 and 4 more]; MAT2A [PMID 7943261, 8145732, 9175157, 10514445, 10644686, 11566133 and 2 more]; MAT2B [PMID 7943261, 8145732, 9175157, 10514445, 10644686, 11566133 and 2 more]; SLC22A2 [PMID 7943261, 12883891]; SLC22A3 [PMID 7943261, 12883891].
HNMT catalyses a step that precedes the step catalysed by AHCY [PMID 1711890, 2596825, 7305945, 7943261, 8145732, 9586999 and 5 more]; AOC1 [PMID 7943261, 8920635, 9653080, 12072962, 15035803]; AOC3 [PMID 7943261, 8920635, 9653080, 12072962, 15035803]; CYP27A1 [PMID 2403362, 7943261]; GAMT [PMID 2001229, 7943261].
HNMT controls consumption of S-adenosyl-L-methionine [PMID 7943261]; histaminium [PMID 1711890, 7943261, 8145732, 11566133, 18154359].
HNMT controls production of N(tele)-methylhistaminium [PMID 7943261, 8145732]; S-adenosyl-L-homocysteine [PMID 7943261].